# References for The Endoplasmic Reticulum Surface Retrieval Pathway (ER-SURF) Family (TC 3.A.30)

Hansen, K.G., N. Aviram, J. Laborenz, C. Bibi, M. Meyer, A. Spang, M. Schuldiner, and J.M. Herrmann. (2018). An ER surface retrieval pathway safeguards the import of mitochondrial membrane proteins in yeast. Science 361: 1118-1122.